Pathway: thiamine diphosphate biosynthesis
Organism: Emiliania huxleyi (Coccolithophore) (Pontosphaera huxleyi)

Class: Cofactor biosynthesis

Member: Thiazole synthase, gene thiG, UniProt Q4G387, EC 2.8.1.10
  [ThiS sulfur-carrier protein]-C-terminal-Gly-aminoethanethioate + 2-iminoacetate + 1-deoxy-D-xylulose 5-phosphate = [ThiS sulfur-carrier protein]-C-terminal Gly-Gly + 2-[(2R,5Z)-2-carboxy-4-methylthiazol-5(2H)-ylidene]ethyl phosphate + 2 H2O + H(+) [RHEA:26297]
  Location: Plastid, chloroplast
  Function: Catalyzes the rearrangement of 1-deoxy-D-xylulose 5-phosphate (DXP) to produce the thiazole phosphate moiety of thiamine. Sulfur is provided by the thiocarboxylate moiety of the carrier protein ThiS. In vitro, sulfur can be provided by H(2)S.
  Evidence for the pathway: by sequence model
